GTF3C6: pathway-derived functional interactions
Reactome functional interaction network. Organism: Homo sapiens.

GTF3C6 is functionally linked, without direction, to [same complex, shared input] BDP1, BRF1, CRCP, GTF3A, POLR1C, POLR1D, POLR2E, POLR2F, POLR2H, POLR2K, POLR2L, POLR3A, POLR3B, POLR3C, POLR3D, POLR3E, POLR3F, POLR3G, POLR3GL, POLR3H, POLR3K, TBP.
GTF3C6 is functionally linked, without direction, to [same complex] GTF3C1, GTF3C2, GTF3C3, GTF3C4, GTF3C5.